Reaction class: C8x-C8y:*-O1a:C8x+C8x-C8x+C8x
KEGG reaction class RC00490 (atom-type changes at the reaction centre, the different atoms and the matched atoms)

Substrate-product pairs
L-Tryptophan / 5-Hydroxy-L-tryptophan
L-Phenylalanine / L-Tyrosine
L-Phenylalanine / 3-Hydroxy-L-phenylalanine
Phenol / Benzene
4-Hydroxybenzoate / Benzoate
Benzoate / 3-Hydroxybenzoate
p-Coumaroyl-CoA / Cinnamoyl-CoA
Tryptamine / Serotonin
trans-Cinnamate / 4-Coumarate
trans-Cinnamate / trans-3-Hydroxycinnamate
Benzoyl-CoA / 4-Hydroxybenzoyl-CoA
Benzoyl-CoA / 3-Hydroxybenzoyl-CoA
Homogentisate / 2-Hydroxyphenylacetate
2,5-Dihydroxybenzoate / Salicylate
4-Hydroxyphenylacetate / Phenylacetic acid
2,5-Dihydroxypyridine / 2-Hydroxypyridine
1,2,3-Trihydroxybenzene / 1,2,3,5-Tetrahydroxybenzene
Toluene / 3-Cresol
Toluene / 4-Cresol
(S)-Mandelate / (S)-4-Hydroxymandelate
Hydroxytamoxifen / Tamoxifen
3-Hydroxyphenylacetate / Phenylacetic acid
Phenylpropanoate / 3-(3-Hydroxyphenyl)propanoic acid
Carbamazepine / 2-Hydroxycarbamazepine
Carbamazepine / 3-Hydroxycarbamazepine
2,6-Dichlorophenol / 2,6-Dichlorohydroquinone
Felbamate / p-Hydroxyfelbamate
Sarpagine / 10-Deoxysarpagine
Tabersonine / 16-Hydroxytabersonine
2,6-Dimethylaniline / 4-Hydroxy-2,6-dimethylaniline

Reactions
L-Tryptophan + Hydrogen peroxide <=> 5-Hydroxy-L-tryptophan + H2O (R13492)
Phenylacetic acid <=> 4-Hydroxyphenylacetate (R06790)
Toluene + NADH + H+ + Oxygen <=> 4-Cresol + NAD+ + H2O (R05666)
L-Phenylalanine + Tetrahydropteridine + Oxygen <=> 3-Hydroxy-L-phenylalanine + 4a-Hydroxy-5,6,7,8-tetrahydropteridine (R12543)
Benzoyl-CoA + Oxygen + NADPH + H+ <=> 3-Hydroxybenzoyl-CoA + NADP+ + H2O (R02449)
Fenbendazole + [Reduced NADPH---hemoprotein reductase] + Oxygen <=> 4'-Hydroxyfenbendazole + [Oxidized NADPH---hemoprotein reductase] + H2O (R12071)
trans-Cinnamate + [Reduced NADPH---hemoprotein reductase] + Oxygen <=> 4-Coumarate + [Oxidized NADPH---hemoprotein reductase] + H2O (R02253)
DIBOA-glucoside + 2-Oxoglutarate + Oxygen <=> TRIBOA-glucoside + Succinate + CO2 (R08972)
10-Deoxysarpagine + [Reduced NADPH---hemoprotein reductase] + Oxygen <=> Sarpagine + [Oxidized NADPH---hemoprotein reductase] + H2O (R05828)
2,6-Dichlorophenol + Oxygen + NADH + H+ <=> 2,6-Dichlorohydroquinone + NAD+ + H2O (R05448)
Benzoate <=> 3-Hydroxybenzoate (R01427)
Tamoxifen + NADPH + Oxygen + H+ <=> Hydroxytamoxifen + NADP+ + H2O (R08267)
N-Desmethyltamoxifen + NADPH + Oxygen + H+ <=> Endoxifen + NADP+ + H2O (R08270)
5-Methyl-1-naphthoate + NADPH + H+ + Oxygen <=> 3-Hydroxy-5-methyl-1-naphthoate + NADP+ + H2O (R10725)
Carbamazepine <=> 2-Hydroxycarbamazepine (R08317)
Tryprostatin B + [Reduced NADPH---hemoprotein reductase] + Oxygen <=> 6-Hydroxytryprostatin B + [Oxidized NADPH---hemoprotein reductase] + H2O (R10321)
Carbamazepine + NADPH + H+ + Oxygen <=> 3-Hydroxycarbamazepine + NADP+ + H2O (R08313)
L-Tryptophan + Tetrahydrobiopterin + Oxygen <=> 5-Hydroxy-L-tryptophan + 4a-Hydroxytetrahydrobiopterin (R07213)
2-Hydroxypyridine + Reduced acceptor + Oxygen <=> 2,5-Dihydroxypyridine + Acceptor + H2O (R03206)
2,6-Dimethylaniline <=> 4-Hydroxy-2,6-dimethylaniline (R08301)
Salicylate + NADPH + Oxygen + H+ <=> 2,5-Dihydroxybenzoate + NADP+ + H2O (R07710)
Tabersonine + [Reduced NADPH---hemoprotein reductase] + Oxygen <=> 16-Hydroxytabersonine + [Oxidized NADPH---hemoprotein reductase] + H2O (R05855)
Felbamate + NADPH + H+ + Oxygen <=> p-Hydroxyfelbamate + NADP+ + H2O (R08303)
Phenylpropanoate <=> 3-(3-Hydroxyphenyl)propanoic acid (R06780)
Strychnine + [Reduced NADPH---hemoprotein reductase] + Oxygen <=> 10-Hydroxystrychnine + [Oxidized NADPH---hemoprotein reductase] + H2O (R13338)
Protodeoxyviolaceinic acid + NADPH + Oxygen + H+ <=> Protoviolaceinic acid + NADP+ + H2O (R11134)
Protodeoxyviolaceinic acid + NADH + H+ + Oxygen <=> Protoviolaceinic acid + NAD+ + H2O (R11158)
2-Polyprenyl-6-methoxyphenol + Oxygen <=> 2-Methoxy-6-all-trans-polyprenyl-1,4-benzoquinol + H2O (R12658)
Benzene + Oxygen + NADH + H+ <=> Phenol + NAD+ + H2O (R10042)
Benzoate + [Reduced NADPH---hemoprotein reductase] + Oxygen <=> 4-Hydroxybenzoate + [Oxidized NADPH---hemoprotein reductase] + H2O (R01295)
Phenylacetic acid <=> 3-Hydroxyphenylacetate (R06791)
trans-Cinnamate <=> trans-3-Hydroxycinnamate (R06781)
(S)-Mandelate + Tetrahydropteridine + Oxygen <=> (S)-4-Hydroxymandelate + 4a-Hydroxy-5,6,7,8-tetrahydropteridine (R03794)
L-Tryptophan + Tetrahydropteridine + Oxygen <=> 5-Hydroxy-L-tryptophan + 4a-Hydroxy-5,6,7,8-tetrahydropteridine (R12542)
L-Phenylalanine + Tetrahydropteridine + Oxygen <=> L-Tyrosine + 4a-Hydroxy-5,6,7,8-tetrahydropteridine (R12540)
3,4-Dihydro-2-methylene-3-oxo-2H-1,4-benzoxazine-5-carboxylate <=> 3,4-Dihydro-7-hydroxy-2-methylene-3-oxo-2H-1,4-benzoxazine-5-carboxylate (R11363)
2,6-Dibromophenol <=> 2,6-Dibromohydroquinone (R07784)
Tryptamine + [Reduced NADPH---hemoprotein reductase] + Oxygen <=> Serotonin + [Oxidized NADPH---hemoprotein reductase] + H2O (R12659)
2-Hydroxyphenylacetate + Oxygen + NADH + H+ <=> Homogentisate + NAD+ + H2O (R05450)
2-Hydroxybenzoyl-CoA + NADH + H+ + Oxygen <=> Gentisyl-CoA + NAD+ + H2O (R11056)
Toluene + Oxygen + NADPH + H+ <=> 3-Cresol + NADP+ + H2O (R03562)
Tetrahydrobiopterin + L-Phenylalanine + Oxygen <=> Dihydrobiopterin + L-Tyrosine + H2O (R01795)
Tetrahydrobiopterin + L-Tryptophan + Oxygen <=> 5-Hydroxy-L-tryptophan + Dihydrobiopterin + H2O (R01814)
L-Phenylalanine + Tetrahydrobiopterin + Oxygen <=> L-Tyrosine + 4a-Hydroxytetrahydrobiopterin (R07211)
L-Phenylalanine + Tetrahydrobiopterin + Oxygen <=> 3-Hydroxy-L-phenylalanine + 4a-Hydroxytetrahydrobiopterin (R10729)
Cinnamoyl-CoA + [Reduced NADPH---hemoprotein reductase] + Oxygen <=> p-Coumaroyl-CoA + [Oxidized NADPH---hemoprotein reductase] + H2O (R08815)
2-Hydroxy-5-methyl-1-naphthoate + 2 Reduced ferredoxin + 2 H+ + Oxygen <=> 2,7-Dihydroxy-5-methyl-1-naphthoate + 2 Oxidized ferredoxin + H2O (R10796)
Salicylate + NADH + Oxygen + H+ <=> 2,5-Dihydroxybenzoate + NAD+ + H2O (R07709)
3'-Hydroxyflavanone + [Reduced NADPH---hemoprotein reductase] + Oxygen <=> 3',5'-Dihydroxyflavanone + [Oxidized NADPH---hemoprotein reductase] + H2O (R07370)
4-Hydroxybenzoyl-CoA + Reduced ferredoxin <=> Benzoyl-CoA + Oxidized ferredoxin + H2O (R05316)

Pathways
Ubiquinone and other terpenoid-quinone biosynthesis (rn00130)
Phenylalanine metabolism (rn00360)
Chlorocyclohexane and chlorobenzene degradation (rn00361)
Benzoate degradation (rn00362)
Fluorobenzoate degradation (rn00364)
Tryptophan metabolism (rn00380)
Phenylalanine, tyrosine and tryptophan biosynthesis (rn00400)
Benzoxazinoid biosynthesis (rn00402)
Staurosporine biosynthesis (rn00404)
Toluene degradation (rn00623)
Naphthalene degradation (rn00626)
Aminobenzoate degradation (rn00627)
Styrene degradation (rn00643)
Indole alkaloid biosynthesis (rn00901)
Phenylpropanoid biosynthesis (rn00940)
Flavonoid biosynthesis (rn00941)
Stilbenoid, diarylheptanoid and gingerol biosynthesis (rn00945)
Drug metabolism - cytochrome P450 (rn00982)
Biosynthesis of various plant secondary metabolites (rn00999)
Biosynthesis of enediyne antibiotics (rn01059)
Metabolic pathways (rn01100)
Biosynthesis of secondary metabolites (rn01110)
Microbial metabolism in diverse environments (rn01120)
Degradation of aromatic compounds (rn01220)
Biosynthesis of amino acids (rn01230)
Biosynthesis of cofactors (rn01240)

Orthologs
trans-cinnamate 4-monooxygenase [EC:1.14.14.91] (K00487)
phenylalanine-4-hydroxylase [EC:1.14.16.1] (K00500)
tryptophan 5-monooxygenase [EC:1.14.16.4] (K00502)
2-octaprenyl-6-methoxyphenol hydroxylase [EC:1.14.13.-] (K03185)
4-hydroxybenzoyl-CoA reductase subunit gamma [EC:1.1.7.1] (K04107)
4-hydroxybenzoyl-CoA reductase subunit alpha [EC:1.1.7.1] (K04108)
4-hydroxybenzoyl-CoA reductase subunit beta [EC:1.1.7.1] (K04109)
4-hydroxy-3-polyprenylbenzoate 5-hydroxylase / 2-methoxy-6-polyprenylphenol 4-hydroxylase [EC:1.14.15.45 1.14.15.46] (K06126)
cytochrome P450 family 2 subfamily E1 [EC:1.14.14.-] (K07415)
benzoate 4-monooxygenase [EC:1.14.14.92] (K07824)
tabersonine 16-hydroxylase [EC:1.14.14.103] (K12696)
2,4-dihydroxy-1,4-benzoxazin-3-one-glucoside dioxygenase [EC:1.14.11.59] (K13229)
naphthalene 1,2-dioxygenase ferredoxin component (K14578)
naphthalene 1,2-dioxygenase ferredoxin reductase component [EC:1.18.1.7] (K14581)
toluene monooxygenase system protein A [EC:1.14.13.236 1.14.13.-] (K15760)
toluene monooxygenase system protein B [EC:1.14.13.236 1.14.13.-] (K15761)
toluene monooxygenase system ferredoxin subunit (K15762)
toluene monooxygenase system protein D [EC:1.14.13.236 1.14.13.-] (K15763)
toluene monooxygenase system protein E [EC:1.14.13.236 1.14.13.-] (K15764)
toluene monooxygenase electron transfer component [EC:1.18.1.3] (K15765)
phenol/toluene 2-monooxygenase (NADH) P3/A3 [EC:1.14.13.244 1.14.13.243] (K16242)
phenol/toluene 2-monooxygenase (NADH) P1/A1 [EC:1.14.13.244 1.14.13.243] (K16243)
phenol/toluene 2-monooxygenase (NADH) P2/A2 [EC:1.14.13.244 1.14.13.243] (K16244)
phenol/toluene 2-monooxygenase (NADH) P4/A4 [EC:1.14.13.244 1.14.13.243] (K16245)
phenol/toluene 2-monooxygenase (NADH) P5/A5 [EC:1.14.13.244 1.14.13.243] (K16246)
phenol/toluene 2-monooxygenase (NADH) P0/A0 (K16249)
tryprostatin B 6-hydroxylase [EC:1.14.14.118] (K17475)
cytochrome P450 family 3 subfamily A4 [EC:1.14.13.32 1.14.14.55 1.14.14.56 1.14.14.57 1.14.14.73 1.14.14.-] (K17689)
cytochrome P450 family 2 subfamily B6 [EC:1.14.14.-] (K17709)
cytochrome P450 family 2 subfamily D6 [EC:1.14.14.1] (K17712)
cytochrome P450 family 2 subfamily C9 [EC:1.14.14.51 1.14.14.52 1.14.14.53 1.14.14.-] (K17719)
salicylate 5-hydroxylase large subunit [EC:1.14.13.172] (K18242)
salicylate 5-hydroxylase small subunit [EC:1.14.13.172] (K18243)
protodeoxyviolaceinate monooxygenase [EC:1.14.13.217] (K20089)
2-hydroxy-5-methyl-1-naphthoate 7-hydroxylase [EC:1.14.15.31] (K20420)
cytochrome P450 hydroxylase [EC:1.14.-.-] (K21177)
tryptamine 5-hydroxylase [EC:1.14.14.186] (K24541)
2-(all-trans-polyprenyl)phenol 6-hydroxylase (prephenate) UbiU [EC:1.97.1.15] (K24844)
2-(all-trans-polyprenyl)phenol 6-hydroxylase (prephenate) UbiV [EC:1.97.1.15] (K24845)
strychnine 10-hydroxylase [EC:1.14.14.189] (K27786)
